Type: chemical
Organism: Homo sapiens

Targets:
[this chemical] up-regulates the activity of OPRD1 by chemical activation. PMID 9686407
[this chemical] up-regulates the activity of OPRK1 by chemical activation. PMID 9262330, PMID 9686407
[this chemical] down-regulates the activity of OPRM1 by chemical inhibition. PMID 9686407

Regulator: Nalorphine
Identifier: CHEBI:7458